MNXR183634: reaction in the MetaNetX namespace

Reaction: H(+) + O2 + NADPH + 7,2,2'-trihydroxy-4',5'-methylenedioxyisoflav-3-ene = NADP(+) + (3R,4R)-7,2,4,2'-tetrahydroxy-4',5'-methylenedioxyisoflav-3-ene + H2O
Mass and charge balanced.
Compounds:
- H(+) (MNXM1; mnx:PROTON), H, charge 1, SMILES [H+]
- O2 (MNXM735438; chebi:15379), O2, charge 0, SMILES O=O
- NADPH (MNXM738702; chebi:57783), C21H26N7O17P3, charge -4, SMILES NC(=O)C1=CN([C@@H]2O[C@H](COP(=O)([O-])OP(=O)([O-])OC[C@H]3O[C@@H](N4C=NC5=C4N=CN=C5N)[C@H](OP(=O)([O-])[O-])[C@@H]3O)[C@@H](O)[C@H]2O)C=CC1
- 7,2,2'-trihydroxy-4',5'-methylenedioxyisoflav-3-ene (MNXM818484; metacycM:CPD-20040), C16H14O6, charge 0, SMILES OC1=CC=C2C[C@@](O)(C3=C(O)C=C4OCOC4=C3)COC2=C1
- NADP(+) (MNXM5; chebi:58349), C21H25N7O17P3, charge -3, SMILES NC(=O)C1=CC=C[N+]([C@@H]2O[C@H](COP(=O)([O-])OP(=O)([O-])OC[C@H]3O[C@@H](N4C=NC5=C4N=CN=C5N)[C@H](OP(=O)([O-])[O-])[C@@H]3O)[C@@H](O)[C@H]2O)=C1
- (3R,4R)-7,2,4,2'-tetrahydroxy-4',5'-methylenedioxyisoflav-3-ene (MNXM818483; metacycM:CPD-20039), C16H14O7, charge 0, SMILES OC1=CC2=C(C=C1)[C@@H](O)[C@@](O)(C1=C(O)C=C3OCOC3=C1)CO2
- H2O (WATER; mnx:WATER), H2O, charge 0, SMILES [H]O[H]
EC numbers: 1.14.13

The same reaction in each source database:
- MetaCyc RXN-18746: 7,2,2'-trihydroxy-4',5'-methylenedioxyisoflav-3-ene + dioxygen + NADPH + H+ => (3R,4R)-7,2,4,2'-tetrahydroxy-4',5'-methylenedioxyisoflav-3-ene + H2O + NADP+
- ModelSEED rxn40724: NADPH + O2 + H+ + 7,2,2'-trihydroxy-4',5'-methylenedioxyisoflav-3-ene = H2O + NADP + (3R,4R)-7,2,4,2'-tetrahydroxy-4',5'-methylenedioxyisoflav-3-ene
